Relations of Homo sapiens MIR1297 in Comparative Toxicogenomics Database, through Pathway Commons

MIR1297 is affected by Radon [PMID 23294299]; benzo[a]pyrene [PMID 27901495]; bisphenol A [PMID 31601247]; fulvestrant [PMID 31601247].